Disease: Recurrent hydatidiform moles
KEGG disease H00289
Also called: Familial biparental hydatidiform
Category: Reproductive system disease

Hydatidiform mole (HYDM) is an abnormal human pregnancy composed of hyperproliferative trophoblast occurring in approximately 1 in every 1500 pregnancies in Europe and North America. This incidence is higher in other areas in the world. Recurrent hydatidiform mole (RHM), the familial cases of the disease, is an autosomal recessive disorder in which molar tissues are diploid and have a biparental contribution to their genome. The molar tissues show abnormal epigenetic marking of maternal imprinted genes. Affected women have biallelic mutations in the NLRP7 gene (NALP7), a gene thought to be involved in inflammatory and apoptotic pathways.

Genes
* (HYDM) NALP7 (NLR family pyrin domain containing 7)
* (HYDM2) KHDC3L (KH domain containing 3 like, subcortical maternal complex member)
* (HYDM3) MEI1 (meiotic double-stranded break formation protein 1)
* (HYDM4) C11orf80 (TOP6B like initiator of meiotic double strand breaks)

Pathways
* NOD-like receptor signaling pathway (hsa04621)

Classification
* Human diseases in ICD-11 classification > 18 Pregnancy, childbirth or the puerperium > Abortive outcome of pregnancy > JA02  Molar pregnancy

Cross-references
* ICD-11: JA02
* MeSH: D006828
* OMIM: 231090 614293 618431 618432

References
* Bestor TH and Bourc'his D. Genetics and epigenetics of hydatidiform moles. Nat Genet 38:274-6 (2006) doi:10.1038/ng0306-274
* Murdoch S et al. Mutations in NALP7 cause recurrent hydatidiform moles and reproductive wastage in humans. Nat Genet 38:300-2 (2006) PMID:16462743 [NALP7]
* Reddy R et al. Report of four new patients with protein-truncating mutations in C6orf221/KHDC3L and colocalization with NLRP7. Eur J Hum Genet 21:957-64 (2013) PMID:23232697 [KHDC3L]
* Nguyen NMP et al. Causative Mutations and Mechanism of Androgenetic Hydatidiform Moles. Am J Hum Genet 103:740-751 (2018) PMID:30388401 [MEI1, C11orf80]
